A lipid-related gene of Mus musculus (LIPID MAPS Proteome Database).

EC Number: 2.3.1.97
Catalytic Activity: Tetradecanoyl-CoA + glycylpeptide = CoA + N- tetradecanoylglycylpeptide.
Function: Adds a myristoyl group to the N-terminal glycine residue of certain cellular and viral proteins.
Similarity: Belongs to the NMT family. {ECO:0000305}.
Subcellular Location: Cytoplasm.
Reactome pathways: Activation, myristolyation of BID and translocation to mitochondria; Inactivation, recovery and regulation of the phototransduction cascade; Intrinsic Pathway for Apoptosis; Visual phototransduction
GO function: glycylpeptide N-tetradecanoyltransferase activity (IMP)
GO process: in utero embryonic development (IMP); N-terminal peptidyl-glycine N-myristoylation (ISA); N-terminal protein myristoylation (IMP)
GO component: actin cytoskeleton (IEA); cell junction (IEA); cytoplasm (TAS); plasma membrane (IEA)
Domains: Acyl-CoA N-acyltransferase; Myristoyl-CoA:protein N-myristoyltransferase; Myristoyl-CoA:protein N-myristoyltransferase, C-terminal; Myristoyl-CoA:protein N-myristoyltransferase, N-terminal; Myristoyl-CoA:protein N-myristoyltransferase, conserved site

Together, these records describe Nmt1, N-myristoyltransferase 1 (Mus musculus).